retinoic acid receptor responder protein 3
KEGG ortholog K23266
Symbol: RARRES3

Functional classification
  KEGG Orthology (KO) > Not Included in Pathway or Brite > Unclassified: signaling and cellular processes > Signaling proteins

Genes in model organisms
  Homo sapiens (human): PLAAT4

References
  DiSepio D et al. Identification and characterization of a retinoid-induced class II tumor suppressor/growth regulatory gene. Proc Natl Acad Sci U S A 95:14811-5 (1998) PMID:9843971
